Possible Homo sapiens genes, matched automatically to the figure's text: PCSK9, LDLR, NFATC1, TLR4, TH

Caption: Mechanisms of the regulatory effects of PCSK9 in T cells and tumor cells. The binding of PCSK9 to LDLR impedes the recycling of LDLR and TCR back to the plasma membrane, consequently suppressing the effector function of cytotoxic T cells. By physically associating with MHC-I, PCSK9 instigates lysosomal degradation within tumor cells, which in turn diminishes the surface presentation of MHC-I, thereby facilitating tumor immune evasion. Moreover, PCSK9 triggers an increase in intracellular cholesterol levels, culminating in lipid accumulation within macrophages. PCSK9 modulates the activation of cytotoxic T cells via MAPK-mediated activation of NFATc1. Certain treatments can prevent T-cell apoptosis and promote T-cell survival through the PI3K/Akt pathway. Conversely, PCSK9 can promote apoptosis by inhibiting the PI3K/Akt pathway. PCSK9 drives Th cell differentiation by activating the NF-κB signaling pathway. Additionally, PCSK9 augments vascular inflammation and promotes Th cell differentiation by upregulating or activating the TLR-4/NF-κB pathway. Finally, PCSK9 facilitates the expansion of Tregs through the JAK/STAT pathway
Paper: PCSK9 Manipulates Lipid Metabolism and the Immune Microenvironment in Cancer. Chaochu Cui, et al. Onco Targets Ther. 2025;18(NA). PMC11956896, F3
Pathway figure: The regulatory effects of PCSK9 in T cells and tumor cells
